Automatic matches of the figure's words to Homo sapiens gene names (unchecked): LCK, ZAP70, RELA, UBE2N, UBE2V1, CARD11, MYD88, TIRAP, TAB2, TAB3, TAB1, EGF, TANK, TRADD, FADD, GK2, NGF, TRAF6, TGFA, RELB, LTA

Caption: Single-dose and multifractionated irradiation activate pathways in a different manner. Gene expression in PC3 cells (A) at 2 months (long-term) after a single-dose (SD) irradiation of 10 Gy or (B) at 24 h (short-term) after a multifractionated (MF) irradiation of 10 times 1 Gy was analyzed with Ingenuity Pathway Analysis (IPA) software from Qiagen. Red color indicates upregulation, green color indicates downregulation, and white color indicates no change. Arrows and lines between molecules indicate associations and interactions.
Paper: Radiotherapy alters expression of molecular targets in prostate cancer in a fractionation- and time-dependent manner. Iris Eke, et al. Sci Rep. 2022;12:3500. PMC8894377, F4
Pathway figure: Radiotherapy alters expression of molecular targets in prostate cancer in a fractionation- and time-dependent manner
